Deposition of energy leading to lung cancer (part 2 of 3)

Deposition of Energy (MIE) --> Chromosomal Aberrations, Increase (KE4) | Evidence for Empirical Support of KER: Strong Results from many studies indicate dose/incidence and temporal concordance between the deposition of energy and the increased frequency of chromosomal aberrations. There is strong evidence of a dose-dependent increase in a wide range of chromosomal aberrations in response to increasing radiation dose (Schmid 2002, Hande et al. 2003, Thomas 2003, Jang 2019, Abe 2018, Suto 2015, McMahon 2016, Tucker 2005A, Tucker 2005B, Arlt 2014, McMahon 2016, Balajee 2014,George 2009, Maffei 2004, Qian 2015; Puig et al., 2016; Barquinero et al., 2004; Curwen et al., 2012; Testa et al., 2018; Franken et al., 2012; Cornforth et al., 2002; Loucas et al., 2013; Nagasawa et al., 1990a; Nagasawa et al., 1990b; Edwards et al., 1980; Themis et al., 2013; Schmid et al., 1996; Mestres et al., 2004; Bilbao et al., 1989; Mill et al., 1996; Brooks, 1975; Tawn and Thierens, 2009; Durante et al., 1992; Hamza and Mohankumar, 2009; Takatsuji and Sasaki, 1984; Moquet et al., 2001; Purrott et al., 1980; duFrain et al., 1979). Temporally, it is well-established that chromosomal aberrations occur after exposure to radiation (Schmid 2002, Thomas 2003, Balajee 2014, Arlt 2014, George 2009, Suto 2015, Basheerudeen 2017, Tucker 2005A, Tucker 2005B, Abe 2018, Jang 2019), though the exact timing is difficult to pinpoint because most assays take place hours or days after the radiation exposure. One notable study did, however, document the presence of chromosomal aberrations within the first 20 minutes of irradiation, with the frequency increasing sharply until approximately 40 minutes, followed by a plateau (McMahon 2016). By 7 days post-irradiation, the frequencies of most chromosomal aberrations had declined (Tucker 2005A, Tucker 2005B). It should be noted that chromosomal aberrations induced by ionizing radiation are dependent on dose, dose-rate, and radiation type (Bender et al., 1988; Guerrero-Carbajal et al., 2003; Day et al., 2007, Suzuki 1996, Hande et al. 2003).
Double-Strand Breaks, Increase (KE1) --> Inadequate DNA Repair, Increase (KE2) | Evidence for Empirical Support of KER: Moderate Results from many studies indicate dose/incidence and temporal concordance between the frequency of double-strand breaks and the rate of inadequate repair. As DNA damage accumulates in organisms, the incidence of in adequate DNA repair activity (in the form of non-repaired or misrepaired DSBs) also increases (Dikomey 2000, McMahon 2016, Kuhne 2005, Rydberg 2005, Kuhne 2000, Lobrich 2000). DNA damage and its ensuing repair also follow a very similar time course, with both events documented within minutes of a radiation stressor (Pinto 2005, Rothkamm 2003, Asaithambly 2009, Dong 2017, Paull 2000). Uncertainties in this KER include controversy surrounding how error-prone NHEJ truly is (Betemier 2014), differences in responses depending on the level of exposure of a genotoxic substance (Marples 2004), and confounding factors (such as smoking) that affect double-strand break repair fidelity (Scott 2006, Leng 2008).
Inadequate DNA Repair, Increase (KE2) --> Mutations, Increase (KE3) | Evidence for Empirical Support of KER: Moderate There are several studies that indicate a dose/incidence concordance between inadequate DNA repair and an increased frequency of mutations. Inadequate DNA repair (Ptácek et al. 2001; Mcmahon et al. 2016) and mutation frequencies (Mcmahon et al. 2016) have both been found to increase in a dose-dependent fashion with increasing doses of a radiation stressor. Moreover, specific genomic regions with inadequate DNA repair rates also were found to have increased mutation densities in cancer samples (Perera et al. 2016). Increased mutation frequencies have also been demonstrated in cases where more complex DNA repair is required (Smith et al. 2001). According to the results of this study, evidence of repaired DNA was present prior to the detection of mutations in cases of simple repair, whereas these two events occurred together at a later time point when more complex repair was required (Smith et al. 2001).
Inadequate DNA Repair, Increase (KE2) --> Chromosomal Aberrations, Increase (KE4) | Evidence for Empirical Support of KER: Moderate There is little empirical evidence available that directly examines the dose and incidence concordance between DNA repair and CAs within the same study. However, comparison of results from studies that measure either radiation-induced DNA repair or radiation-induced chromosomal aberrations demonstrate that the rate of double-strand break misrepair increases in a dose-dependent fashion with radiation doses between 0 - 80 Gy (Mcmahon et al. 2016), as does the incidence of chromosomal aberrations between doses of 0 - 10 Gy (Thomas et al. 2003; Tucker et al. 2005a; Tucker et al. 2005b; George et al. 2009; Arlt et al. 2014; Balajee et al. 2014; Han et al. 2014; Suto et al. 2015; Mcmahon et al. 2016). Similarly, there is not clear evidence of a temporal concordance between these two events. One study examining DNA repair and micronuclei in irradiated cells pre-treated with a DNA repair inhibitor found that both repair and micronuclei were present at 3 hours and 24 hours post-irradiation. This suggests that there may be temporal concordance (Chernikova et al. 1999). More research, however, is required to establish empirical evidence for this KER.
Mutations, Increase (KE3) --> Cell Proliferation, Increase (KE5) | Evidence for Empirical Support of KER: Moderate There is little empirical evidence available that assesses the dose and incidence concordance between mutation frequency and cellular proliferation rates. The correlation between these two events is clear in human epidemiology studies examining the incidence between mutations in specific genes, such as TP53 and BRCA1, and the proliferative status of human tumours (M Jarvis et al. 1998; Schabath et al. 2016). Another study introducing oncogenic mutations into mouse lung epithelial cells demonstrated that the addition of multiple oncogenic mutations to the cells resulted in increased tumour volumes over 40 days (suggestive of cell proliferation); in contrast, cells containing only one of these mutations did not show significant changes in tumour volumes (Sato et al. 2017). Unsurprisingly, there is also little empirical evidence available supporting a temporal concordance between these two events. One review explores the timing between these two events by comparing the somatic mutation theory of cancer and the stem cell division theory of cancer. In the somatic mutation theory, it is suggested that mutations accumulate and result in increased rates of cellular proliferation; the stem cell theory, however, states that high proliferation in stem cells allows the accumulation of mutations (López-lázaro 2018). More research is thus required to establish empirical evidence for this KER.
Chromosomal Aberrations, Increase (KE4) --> Cell Proliferation, Increase (KE5) | Evidence for Empirical Support of KER: Moderate There is little empirical evidence available that assesses the dose and incidence concordance between chromosomal aberration frequency and cellular proliferation rates. There are several reviews available that discuss the structure and function of specific human cancer-associated chromosomal aberrations, including BCR-ABL1, ALK fusions, and ETV6-RUNX1 (Mes-Masson and Witte 1987; Ghazavi et al. 2015; Kang et al. 2016). There was no identified evidence supporting dose and incidence concordance. Details from a study where estrogen-responsive cancer cells were treated with estrogen suggested the possibility of a temporal concordance, as both micronuclei levels and proliferation rates were higher in the estrogen-treated cells at 140 and 216 hours post-treatment (Stopper et al. 2003). Overall, however, more empirical evidence is required to support this KER.
Cell Proliferation, Increase (KE5) --> Lung Cancer, Increase (AO) | Evidence for Empirical Support of KER: Moderate There is some empirical evidence of a dose and incidence concordance between cell proliferation and lung carcinogenesis. In a few experiments, rodent lungs exposed to various carcinogens showed increased levels of proliferation and developed squamous metaplasia (Zhong et al. 2005) or full-blown tumours (Kassie et al. 2008). Furthermore, nude mice injected with carcinogenic human NSCLC cells also developed tumours within a few weeks of the injection (Pal et al. 2013; Warin et al. 2014; Sun et al. 2016; Tu et al. 2018)(Sun 2016, Pal 2013, Tu 2018, Warin 2014). In terms of temporal concordance between these two events, studies are also limited. Multiple tumour xenograft experiments found that nude mice injected with NSCLC cells develop detectable tumours within two weeks of inoculation, which continued to increase in size over time (Sun 2016, Pal 2013, Tu 2018, Warin 2014). Examination of lung squamous metaplasia after 14 weeks of exposure to high levels of tobacco smoke showed increased cell proliferation markers in comparison to lungs from rats exposed to filtered air (Zhong et al. 2005). Similarly, lung tumours from mice that received carcinogens NNK and BaP orally over 4 weeks were also found to express proliferation markers when examined 27 weeks after the start of the experiment (Kassie et al. 2008).
Double-Strand Breaks, Increase (KE1) --> Mutations, Increase (KE3) | Evidence for Empirical Support of KER: Moderate There is some evidence demonstrating dose and temporal concordance between the two KEs, both in-viv and in-vitro. These studies used a variety of sources of ionizing radiation as stressors. The types of radiation testing this relationship include X-rays, gamma-rays, alpha particles and heavy ions. Example studies include: (in vitro) Rydberg et al., 2005; Kuhne et al., 2005, 2000; Dikomey et al., 2000; Lobrich et al., 2000, (in vivo) Ptacek et al., 2001. For a discussion of chemical stressors affecting this relationship, see AOP 296.
Double-Strand Breaks, Increase (KE1) --> Chromosomal Aberrations, Increase (KE4) | Evidence for Empirical Support of KER: Moderate Temporal concordance is clear in both in vitro and in vivo data. However, due to the differences in the methods used to measure strand breaks and chromosomal aberrations, the dose-response of these events often appear to be discordant. Examples of studies relating the links between DSBs and chromosomal aberrations include an in-vitro study of gamma-radiated lymphoblasted cell lines (Trenz et al. 2003) isolated lymphocytes and whole blood samples (Sudpresert et al., 2006) and PL61 cells (Chernikova et al., 1999). Source of high linear energy transfer have also been probed, see Iliakis et al. (2019).
Mutations, Increase (KE3) --> Lung Cancer, Increase (AO) | Evidence for Empirical Support of KER: Moderate Evidence for dose/incidence concordance comes from studies with similar radiological and biological conditions that assessed either the relationship between radiation exposure and mutations, or radiation exposure and cancer. Using various in vitro models, there was a dose-dependent relationship found for mutation induction and radiation dose (Suzuki and Hei 1996; Weaver et al. 1997; Canova et al. 2002), and for oncogenic transformations and radiation dose (Hei et al. 1994; Miller et al. 1995; Miller et al. 1999). Analyses of lung cancer incidences in radon-exposed rats and uranium miners echo these results (Monchaux et al. 1994; Lubin et al. 1995; Ramkissoon et al. 2018). Likewise, administration of a known pulmonary carcinogen to Gprc5a knock-out mice resulted in an increased rate of tumourigenesis and increased mutation accumulation relative to saline-treated mice (Fujimoto et al. 2017). Increasing the number of mutations in vitro and in vivo resulted in cells becoming increasingly oncogenic (Sato, Melville B Vaughan, et al. 2006; Sasai et al. 2011) and mice sporting a faster rate of lung tumourigenesis (Fisher et al. 2001; Kasinski and Slack 2012), respectively. In terms of temporal concordance, there is some evidence from separate studies indicating that mutations precede tumourigenesis (Hei et al. 1994; Lubin et al. 1995; Hei et al. 1997; Miller et al. 1999; Fujimoto et al. 2017) , particulary in Cre-inducible models where Cre expression must be induced for the mutations to be expressed (Fisher et al. 2001; Kasinski and Slack 2012).
Chromosomal Aberrations, Increase (KE4) --> Lung Cancer, Increase (AO) | Evidence for Empirical Support of KER: Moderate Evidence for dose/incidence concordance comes from epidemiological studies of radon-exposed uranium miners that found there was an increased CA load with increasing radon exposure (Smerhovsky et al. 2002), and an increased risk of lung cancer with increased cumulative radon exposure (Tirmarchel et al. 1993; Smerhovsky et al. 2002; Vacquier et al. 2008; Walsh et al. 2010). In vivo and in vitro studies have also shown a dose-dependent increase in CAs in lung and non-lung cell lines (Nagasawa et al. 1990; Deshpande et al. 1996; Yamada et al. 2002; Stevens et al. 2014) and lung cells of rodents with increasing radiation dose (A.L. Brooks et al. 1995; Khan et al. 1995; Werner et al. 2017), and a dose-dependent increase in oncogenic transformation in non-lung cells lines (Robertson et al. 1983; Miller et al. 1996) and in rodent lung tumours with increasing radiation dose (Monchaux et al. 1994; Yamada et al. 2017) Furthermore, there are several published reviews that provide evidence for associations between radon exposure and the appearance of CAs, and radon exposure and the incidence of lung cancer (Jostes 1996; Al-Zoughool and Krewski 2009; Robertson et al. 2013). Likewise, more CAs were found to accumulate in larger tumours (To et al. 2011) and in increasingly more oncogenic lung tissue lesions (Thibervile et al. 1995; Wistuba et al. 1999). There is also evidence for temporal concordance as, the time gap between radiation exposure and the increased incidence of CAs is hours to days (Nagasawa et al. 1990; A.A.L. Brooks et al. 1995; Deshpande et al. 1996; Yamada et al. 2002; Stevens et al. 2014; Werner et al. 2017), while the time gap between radiation exposure and the development of oncogenic transformations or lung tumours is weeks, months or years (Robertson et al. 1983; Tirmarchel et al. 1993; Miller et al. 1996; Pear et al. 1998; Kuramochi et al. 2001; Yamada et al. 2017).
Deposition of Energy (MIE) --> Lung Cancer, Increase (AO) | Evidence for Empirical Support of KER: Moderate There is strong evidence of the relationship between radiation exposure and lung carcinogenesis in human epidemiological studies that assess radon exposure and the risk of lung cancer. Results from numerous studies assessing indoor residential radon exposure and outdoor radon exposure in miners suggest that there is a positive association between cumulative radon exposure and lung cancer risk (Lubin et al. 1995; Hazelton et al. 2001; Darby et al. 2005; Krewski et al. 2005; Krewski et al. 2006; TAl-Zoughool and Krewski 2009; Torres-Durán et al. 2014; Kreuzer et al. 2015; Sheen et al. 2016; Rodríguez-Martínez et al. 2018; Ramkissoon et al. 2018; Rage et al. 2020). Several in vitro studies showed that cells could be induced to obtain oncogenic characteristics through radiation exposure (Hei et al. 1994; Miller et al. 1995). Likewise, irradiation of rats at radon levels comparable to those experienced by uranium miners resulted in a dose-dependent increase in lung carcinoma incidence (Monchaux et al. 1994). There is also evidence of temporal concordance, as the oncogenic characteristics of the radon-exposed cells were not evident until weeks after the irradiation (Hei et al. 1994; Miller et al. 1995), while tumours took months to years to grow (Hei et al. 1994; Monchaux et al. 1994). In humans, the risk of lung cancer was also found to increase with increasing time since exposure (Hazelton et al. 2001) at a mean time of 15 years (Aßenmacher et al. 2019) and with longer periods of exposure (Lubin et al.1995).

Known modulating factors:
Modulating Factor (MF) | Influence or Outcome | KER(s) involved
| |

Quantitative considerations:
There is strong biological plausibility and empirical evidence to suggest a qualitative link between the deposition of energy on DNA to the final adverse outcome of lung cancer. This evidence has been derived predominately from laboratory studies and through mathematical simulations using cell-based models. The studies show both dose and temporal-response relationships for a select KEs. The quantitative thresholds to initiate each of the KEs are not definitive and have been shown to vary with factors such as the cell type, dose-rate of exposure and radiation quality. Thus, an absolute amount of deposited energy (MIE) to drive a key event forward to a path of cancer is not yet definable. This is particularly relevant to low doses and low dose-rates of radiation exposure where the biology is interplayed with conflicting concepts of hormesis, hypersensitivity and the linear no threshold theory. Furthermore due to the stochastic nature of the MIE, it remains difficult to identify specific threshold values of DSBs needed to overwhelm the DNA repair machinery to cause “inadequate” DNA repair leading to downstream genetic abnormalities and eventually cancer. With a radiation stressor, a single hit to the DNA molecule could drive a path forward to lung cancer; however this is with low probability. Empirical modeling of cancer probability vs. mean radiation dose and time to lethality, does provide a good visualization of the effective thresholds (Raabe 2011). However, in general there is considerable uncertainty surrounding the connection of biologically contingent observations and stochastic energy deposition.
Raabe OG. Toward improved ionizing radiation safety standards. Health Phys 101: 84–93; 2011.
Support for Quantitative Understanding of KERs | Defining Question | Strong | Moderate | Weak
What is the extent to which a change in KEdown can be predicted from KEup? What is the precision with which uncertainty in the prediction of KEdown can be quantified? What is the extent to which known modulating factors or feedback mechanisms can be accounted for? What is the extent to which the relationships can be reliably generalized across the applicability domain of the KER? | Change in KEdown can be precisely predicted based on a relevant measure of KEup; Uncertainty in the quantitative prediction can be precisely estimated from the variability in the relevant KEup measure; Known modulating factors and feedback/ feedforward mechanisms are accounted for in the quantitative description; Evidence that the quantitative relationship between the KEs generalizes across the relevant applicability domain of the KER | Change in KEdown can be precisely predicted based on relevant measure of KEup; Uncertainty in the quantitative prediction is influenced by factors other than the variability in the relevant KEup measure; Quantitative description does not account for all known modulating factors and/or known feedback/ feedforward mechanisms; Quantitative relationship has only been demonstrated for a subset of the overall applicability domain of the KER | Only a qualitative or semi-quantitative prediction of the change in KEdown can be determined from a measure of KEup; Known modulating factors and feedback/ feedforward mechanisms are not accounted for; Quantitative relationship has only been demonstrated for a narrow subset of the overall applicability domain of the KER
Deposition of Energy (MIE) --> Double-Strand Breaks, Increase (KE1) | Evidence for Quantitative Understanding of KER: Strong The vast majority of studies examining energy deposition and incidence of DSBs suggest a positive, linear relationship between these two events (Aufderheide et al., 1987; Sidjanin, 1993; Frankenberg et al., 1999; Sutherland et al. 2000; Lara et al. 2001; Baumstark-Khan et al., 2003; Rothkamm and Lo 2003; Kuhne et al. 2005; Rube et al. 2008; Grudzenski et al. 2010; Bannik et al., 2013; Shelke and Das 2015; Antonelli et al. 2015; Dalke, 2018). Predicting the exact number of DSBs from the deposition of energy, however, appears to be highly dependent on the biological model, the type of radiation and the radiation dose range, as evidenced by the differing calculated DSB rates across studies (Charlton et al. 1989; Rogakou et al. 1999; Sutherland et al. 2000; Lara et al. 2001; Rothkamm and Lo 2003; Kuhne et al. 2005; Rube et al. 2008; Grudzenski et al. 2010; Antonelli et al. 2015) .
Deposition of Energy (MIE) --> Mutations, Increase (KE3) | Evidence for Quantitative Understanding of KER: Strong Most studies indicate a positive, linear relationship between the radiation dose and the mutation frequency (Russell et al. 1957; Albertini et al. 1997; Canova et al. 2002; Dubrova et al. 2002; Nagashima et al. 2018). In order to predict the number of mutations induced by a particular dose of radiation, parameters such as the type of radiation, the radiation’s LET, and the type of model system being used should be taken into account (Albertini et al. 1997; Dubrova et al. 2002; Matuo et al. 2018; Nagashima et al. 2018). Predicting the mutation frequency at particular time-points, however, would be very difficult owing to our limited time scale knowledge.
Deposition of Energy (MIE) --> Chromosomal Aberrations, Increase (KE4) | Evidence for Quantitative Understanding of KER: Strong Most studies indicate a positive, linear-quadratic relationship between the deposition of energy by ionizing radiation and the frequency of chromosomal aberrations (Schmid et al. 2002; Suto et al. 2015; Abe et al. 2018; Jang et al. 2019). Equations describing this relationship were given in a number of studies (Schmid et al. 2002; George et al. 2009; Suto et al. 2015; Abe et al. 2018; Jang et al. 2019), with validation of the dose-response curve performed in one particular case (Suto et al. 2015). In terms of time scale predictions, this may still be difficult owing to the often-lengthy cell cultures required to assess chromosomal aberrations post-irradiation. For translocations in particular, however, one study defined a linear relationship between time and translocation frequency at lower radiation doses (0 - 0.5 Gy) and a linear quadratic relationship at higher doses (0.5 - 4 Gy) (Tucker et al. 2005b).
Double-Strand Breaks, Increase (KE1) --> Inadequate DNA Repair, Increase (KE2) | Evidence for Quantitative Understanding of KER: Moderate According to studies examining DSBs and DNA repair after exposure to a radiation stressor, there was a positive linear relationship between DSBs and radiation dose (Lobrich et al. 2000; Rothkamm and Lo 2003; Kuhne et al. 2005; Asaithamby and Chen 2009), and a linear-quadratic relationship between the number of misrejoined DSBs and radiation dose (Kuhne et al. 2005) which varied according to LET (Rydberg et al. 2005b) and dose-rate (Dikomey and Brammer 2000) of the radiation. Overall, 1 Gy of radiation may induce between 35 and 70 DSBs (Dubrova et al. 2002; Rothkamm and Lo 2003), with 10 - 15% being misrepaired at 10 Gy (Mcmahon et al. 2016) and 50 - 60% being misrepaired at 80 Gy (Lobrich et al. 2000; Mcmahon et al. 2016). Twenty-four hours after radiation exposure the frequency of misrepair appeared to remain relatively constant around 80%, a rate that was maintained for the next ten days of monitoring (Kuhne et al. 2000).
Inadequate DNA Repair, Increase (KE2) --> Mutations, Increase (KE3) | Evidence for Quantitative Understanding of KER: Moderate Positive relationships have been reported between radiation stressor and inadequate DNA repair, radiation stressor and mutation frequency (Mcmahon et al. 2016), and inadequate DNA repair and mutation frequency (Perera et al. 2016). It has been found that 10 - 15% of DSBs are misrepaired at 10 Gy (Mcmahon et al. 2016) and 50 - 60% at 80 Gy (Lobrich et al. 2000; Mcmahon et al. 2016), with mutation rates varying from 0.1 - 0.2 mutation per 104 cells at 1 Gy and 0.4 - 1.5 mutation per 104 cells at 6 Gy (Mcmahon et al. 2016).
Inadequate DNA Repair, Increase (KE2) --> Chromosomal Aberrations, Increase (KE4) | Evidence for Quantitative Understanding of KER: Weak A direct quantitative understanding of the relationship between inadequate DNA repair and chromosomal aberrations has not been established. However, some data has been generated using studies from radiation stressor studies. At a radiation dose of 10 Gy, the rate of DSB misrepair was found to be approximately 10 - 15% (Lobrich et al. 2000); this rate increased to 50 - 60% at a radiation exposure of 80 Gy (Kuhne et al. 2000; Lobrich et al. 2000; Mcmahon et al. 2016). It is not known, however, how this rate of misrepair relates to chromosomal aberration frequency. Results from one study using a DNA repair inhibitor suggested that as adequate DNA repair declines, the chromosomal aberration frequency increases (Chernikova et al. 1999). The time scale between inadequate repair and chromosomal aberration frequency has also not been well established.
Mutations, Increase (KE3) --> Cell Proliferation, Increase (KE5) | Evidence for Quantitative Understanding of KER: Weak Quantitative understanding of the relationship between these two events has not been well established. There are, however, some studies that have examined how cellular proliferation changes over time in the presence of mutations. In cells harbouring mutations in critical genes, higher proliferation rates were evident by the fourth day in culture (Lang et al. 2004; Li and Xiong 2017) and higher rates of population doublings were evident by passage 7 (Li and Xiong 2017) relative to wild-type cells. DNA synthesis (which could be indicative of cellular proliferation) was higher in p53-/- cells than in wild-type cells for the first 6 days of culture, and increased to drastically higher levels in the knock-out cells until the end of the experiment at day 10 (Lang et al. 2004). In vivo, mice injected with oncogenically-transformed cells containing multiple mutations had detectable tumour growth by 10 - 12 days post-inoculation. These volumes continued increasing over the 40-day experiment (Sato et al. 2017).
Chromosomal Aberrations, Increase (KE4) --> Cell Proliferation, Increase (KE5) | Evidence for Quantitative Understanding of KER: Weak Quantitative understanding of the relationship between these two events has not been well established. . Although studies that directly assessed the time scale between chromosomal aberrations and cell proliferation rates were not identified, differences in cellular proliferation rates for cells with different CA-related manipulations or treatments were evident within the first 3 days of culture (Stopper et al. 2003; Li et al. 2007; Soda et al. 2007; Irwin et al. 2013; Guarnerio et al. 2016).
Cell Proliferation, Increase (KE5) --> Lung Cancer, Increase (AO) | Evidence for Quantitative Understanding of KER: Weak Quantitative understanding of the relationship between these two events has not been well established. Human non-carcinogenic cells are thought to undergo 50 – 70 cell divisions before the telomeres can no longer support cell division (Panov 2005); this number would presumably be higher in cancer cells, but quantitative data was not able to be identified. There are some studies available, however, that provide some details regarding the timing between these two events. In vitro experiments using lung cancer cell lines demonstrated that expression levels of key proteins involved in the regulation of the cell cycle and/or proliferation were modified by chemical inhibitors within the first 48 hours of treatment (Lv et al. 2012; Wanitchakool et al. 2012; Pal et al. 2013; Sun et al. 2016). In vivo studies using xenograft nude mice found that tumours were detected within two weeks of NSCLC-cell inoculation, and continued to grow over the experimental period (Pal et al. 2013; Warin et al. 2014; Sun et al. 2016; Tu et al. 2018). Differences in tumour growth rates between mice treated with an anti-cancer drug and those left untreated were also evident within 13 - 27 days (Pal et al. 2013; Sun et al. 2016; Tu et al. 2018), with significant differences in cell proliferation markers and tumour numbers or sizes at time of harvest (22 days - 27 weeks) (Kassie et al. 2008; Pal et al. 2013; Warin et al. 2014; Sun et al. 2016; Tu et al. 2018).
Double-Strand Breaks, Increase (KE1) --> Mutations, Increase (KE3) | Evidence for Quantitative Understanding of KER: Weak There is overall limited quantitiative understanding of the relationship between DSBs and increased mutation rates. McMahon et al., 2016 compiled data from multiple studies spanning different human and mouse cell lines to model the IR dose-dependent increase in mutation rate. However, further quantitiative studies into this relationship are required to provide a better quantitiative understanding.
Double-Strand Breaks, Increase (KE1) --> Chromosomal Aberrations, Increase (KE4) | Evidence for Quantitative Understanding of KER: Weak Similarly to the non-adjacent relationship above (KE1 -> KE4), there is overall limited quantitiative understanding of the relationship between DSBs and increased rates of chromosomal aberrations. McMahon et al., 2016 compiled data from multiple studies spanning different human and mouse cell lines to model the IR dose-dependent increase in the rate of chromosomal aberrations. However, further quantitiative studies into this relationship are required to provide a better quantitiative understanding.
Mutations, Increase (KE3) --> Lung Cancer, Increase (AO) | Evidence for Quantitative Understanding of KER: Weak Finding studies addressing the quantitative relationship between mutations and cancer directly was particularly challenging. However, many studies indicated that there was a positive, dose-dependent increase in mutations with increasing radiation dose (Suzuki and Hei 1996; Canova et al. 2002). A similar positive, dose-dependent relationship was found for the oncogenic transformations in cell and the radiation dose (Miller et al. 1995), and the incidence of lung cancer in rats and their cumulative radon exposure (Monchaux et al. 1994). Epidemiological studies examining lung cancer in radon-exposed uranium miners found a positive, linear relationship between lung cancer and cumulative radon exposure (Lubin et al. 1995; Ramkissoon et al. 2018). In terms of time-scale, mutations were evident in 2 weeks following irradiation (Hei et al. 1997), whereas oncogenic transformations took 7 weeks to develop following radiation exposure (Miller et al. 1999). In vivo models with injected tumour cells, inherent mutations, exposure to carcinogens, or Cre-induced mutations showed tumour growth months after exposure to the tumour-inducing insult (Hei et al. 1994; Fisher et al. 2001; Kasinski and Slack 2012; Fujimoto et al. 2017).
Chromosomal Aberrations, Increase (KE4) --> Lung Cancer, Increase (AO) | Evidence for Quantitative Understanding of KER: Moderate There is evidence of a positive, linear relationship between radiation dose and CAs (Nagasawa et al. 1990; A.L. Brooks et al. 1995; Khan et al. 1995; Yamada et al. 2002; Stevens et al. 2014), radiation dose and oncogenic transformations (Miller et al. 1996), as well as radon exposure and the risk of lung cancer mortality (Tirmarchel et al. 1993; Walsh et al. 2010). The latter relationship was found to be exponentially modified, however, by factors such as the age at median exposure, the time since median exposure, and the radon exposure rate (Walsh et al. 2010). Equations defining these relationships were derived in a number of different studies (Tirmarchel et al. 1993; A.L. Brooks et al. 1995; Khan et al. 1995; Miller et al. 1996; Girard et al. 2000; Yamada et al. 2002; Walsh et al. 2010; Stevens et al. 2014). In terms of time scale, micronuclei were documented in cells of the rodent lung as early as 0.2 days (Khan et al. 1995), and were found to persist for days to weeks (Khan et al. 1995; Deshpande et al. 1996; Werner et al. 2017). Oncogenic transformations, on the other hand, took weeks to develop (Robertson et al. 1983; Miller et al. 1996), while lung tumours took months or years to develop following radiation exposure (Tirmarchel et al. 1993; Yamada et al. 2017). Delivery of an agent carrying a cancer-related CA resulted in tumour growth within 21 - 31 days of its injection into mice (Pear et al. 1998; Kuramochi et al. 2001).
Deposition of Energy (MIE) --> Lung Cancer, Increase (AO) | Evidence for Quantitative Understanding of KER: Moderate Quantitative understanding has been well-established for this KER. According to current Canadian guidelines developed by Health Canada, annual residential radon levels should not exceed 200 Bq/m3. Similarly, the WHO recommends that the national annual residential radon levels not exceed 100 Bq/m3 where possible; if there are geographic or national constraints that make this target unachievable, the national standard should not be higher than 300 Bq/m3 (World Health Organization - Radon Guide 2009). Positive relationships between radon exposure and lung cancer have been established using in vitro models (Miller 1995), in vivo models(Monchaux et al. 1994) and results from human epidemiological studies (Lubin et al. 1995; Hazelton et al. 2001; Darby et al. 2005; Krewski et al. 2005; Krewski et al. 2006; Rodríguez-Martínez et al. 2018; Ramkissoon et al. 2018). Unsurprisingly, oncogenic transformation in cells were found weeks after radiation exposure (Miller et al. 1995), sizable tumours developed months after irradiation in mice (Hei et al. 1994) and lung cancer was found years after exposure in humans (Lubin et al. 1995; Darby et al. 2005; Torres-Durán et al. 2014; Rodríguez-Martínez et al. 2018; Ramkissoon et al. 2018).
Quantification of AOP KERs
The development of quantitative AOPs (qAOPs) has been demonstrated in other fields such as chemical toxicology (Zgheib et al., 2019) and similar objectives are warranted for AOPs with ionizing radiation stressors. The quantification of an AOP can help expedite the development of an AOP by reducing the original long-form and qualitative nature of an AOP to tables and graphs that summarize particular features e.g. dose ranges considered, radiation types included etc. Quantification is achieved by extracting numerical information from the underlying supporting evidence of KERs. The quantification of four key event relationships (KERs) from this AOP has been completed. The KERs which have been quantified are as follows:
-
Energy deposition leads to Increase, DNA strand breaks (Ad-KER1)
-
Energy deposition leads to Increase, mutations (NAd-KER1)
-
Energy deposition leads to Increase, Chromosomal aberrations (NAd-KER2)
-
Energy deposition leads to Increase, lung cancer (NAd-KER7)
For each of the KERs listed above, all relevant publications from those used to support the AOP were considered for quantification. In some cases, the measure of dose-response featured in one publication could not be reconciled with the measure adopted by another. For example, in the study of energy deposition leading to an increase in DNA strand breaks, Sudprasert et al. (2006) use a measure of olive moment from the Comet assay technique, whereas Sutherland et al. (2000) measure the relative site frequency compared to a benchmark instance of DNA damage. Due to variations such as these, not all studies that contribute qualitatively to supporting the weight of evidence of a given KER is eligible for quantification. In the case of the four KERs considered above, the most common measure of response across studies was adopted ensure the largest data sample possible. These response measured were as follows (in same order for each KER listed above):
-
Ad-KER1 - DNA DSBs / cell
-
NAd-KER1 - Mutations / 106 cells
-
NAd-KER2 - Chromosomal aberrations / 100 cells
-
NAd-KER7 - Relative risk (RR) of lung cancer
The quantification of these four key event relationships (KERs) from this AOP has been completed as detailed in Stainforth et al., 2021. The process of quantification first involves digitizing data from publications. Results provided from tables were used directly. For figures (e.g. scatter or bar-charts) information was obtained by using the WebPlotDigitizer-4.2 authored by Rohatgi (2019). Full information of all quantified studies and respective references can be found in Tables 1-7, here.
The two dominant radiation types featured in the AOP are from photon and alpha-particle sources, see Table 1 below. Upstream KERs describing Ad-KER1, NAd-KER1 and NAd-KER2 are respectively composed of datasets with 298, 176 and 629 data points with 59%, 39% and 57% from photon sources and 35%, 52% and 42% from alpha-particle sources. The AO (NAd-KER7) is 100% characterized by radon (alpha-particle emitter) with a total of 33 data points.
A graphical representation of the four quantified KERs is shown in Figure 1. This AOP is best documented for alpha-particles but could potentially support further data relevant to lung cancer incidence from photon radiation sources. The scope of the AOP could be extended with additional data from proton and heavy ion sources. This would encapsulate research areas such as space-travel where galactic radiation is predominantly composed of protons, and to a lesser extent, heavy ions (Chancellor et al., 2014). Overall, Figure 1 and Table 1 demonstrate how reviewing supporting empirical evidence through a quantitative lens reduces the description of an AOP to tables and graphs that can be used to identify inconsistencies and potential missing information across KERs and radiation types.
| Radiation quality
Photons | Protons | Alpha-particles | Heavy ions
KER | Values of dose, response, time and dose rate quoted as [minimum, maximum, average]
| Dose [Gy]
Ad-KER1 | [1.2x103, 80, 7.9] | [0.5, 0.5, 0.5] | [0.1, 713, 203] | [0.5, -, -]
NAd-KER1 | [1.7x10-5, 14, 2.4] | [1.24, 3.74, 2.5] | [3.4x10-5, 2.4, 0.6] | [10, 20, 11.8]
NAd-KER2 | [6.3x10-4, 10, 1.8] | N/A | [4.3x10-4, 6.9, 0.7] | [0.15, 1.5, 0.7]
NAd-KER7 | [4.8x10-2, 2.63, 0.9] | N/A | [7.89x10-3, 10.1, 0.63] | N/A
| Response measures [DNA DSBs / cell (Ad-KER1), Mutant frequency / 106 cells (NAd-KER1), CAs / 100 cells (NAd-KER2), Increase in lung cancer RR [%] (NAd-KER7)]
Ad-KER1 | [5x10-3, 2.8x103, 244] | [0.34, 10.1, 5.3] | [1.3, 3x104, 9.31x103] | [0.4, 8.8, 4.3]
NAd-KER1 | [0.3, 1.9x103, 148] | N/A | [1.7, 3.8x103, 279] | [0.4, 19.4, 4]
NAd-KER2 | [0.01, 584, 44.8] | N/A | [0.08, 314, 34.9] | [13.2, 138, 5.7]
NAd-KER7 | [2.7, 166, 64.4] | N/A | [-17.9, 942, 84.4] | N/A
| Time [hours (Ad-KER1), days (Ad-KER1, NAd-KER2), years (NAd-KER7)]
Ad-KER1 | [0.02, 72, 10.6] | [0.03, 24, 6.5] | [0.02, 24, 0.5] | [0.25, 24, 6.5]
NAd-KER1 | [6.9x10-4, 67, 5.3] | [6.9x10-4, -, -] | [6.94x10-4, 6, 1.4] | [6.94x10-4, 2, 0.1]
NAd-KER2 | [6.9x10-4, 56, 1.2] | N/A | [6.94x10-4, 362, 23.6] | [6.94x10-4, -, -]
NAd-KER7 | [40, -, -] | N/A | [5.7, 39.0, 18.5] | N/A
| Dose rate [Gy/min]
Ad-KER1 | [0.03, 2, 0.9] | N/A | [0.08, 100, 51.5] | N/A
NAd-KER1 | [1.1x10-6, 1.2, 0.5] | N/A | [2x10-3, 3.6, 1.3] | [1, 5, 4.8]
NAd-KER2 | [1.7x10-3, 5.9, 0.9] | N/A | [5.3x10-6, 2.3, 0.4] | [0.5, -, -]
NAd-KER7 | [2.27x10-9, 1.25x10-7, 4.15x10-8] | N/A | [7.7x10-10, 3.4x10-6, 1.8x10-7] | N/A
| % data points for KER dataset with valid dose and response values (number of data points)
Ad-KER1 | 59 (177) | 3 (8) | 35 (105) | 3 (8)
NAd-KER1 | 40 (75) | 3 (6) | 48 (91) | 9 (17)
NAd-KER2 | 56 (344) | 0 (0) | 43 (262) | 1 (10)
NAd-KER7 | 12 (6) | 0 (0) | 88 (44) | 0 (0)
Table 1: Summary of the quantified datasets from four KERs of the AOP. Data is categorized by both KER and radiation type. Values of dose, response measure, time since irradiation and dose rate are quoted in terms of ‘[minimum, maximum, average]’ values. ‘N/A’ denotes fields where there was no data. The final set of rows denote the percentages of dose-response data of a given KER associated with a given radiation type.
Figure 1: Quantified datasets of the four KERs in graphical form. Each row of plots represents a KER in the following order from top to bottom: Ad-KER1, NAd-KER1, NAd-KER2 and NAd-KER7. The response measure for each KER is shown along the y-axis of each plot, and from left to right the dose, time and dose rate along the x-axes respectively.
Shown in Figure 2 below is a comparison between the two dominat radiation sources; alpha-particles (green) and photon radiation (back). For each of the response measures shown in Figure 2, different symbols denote different end-points or variants of the response as measured for each KER. In the case of chromsomal aberrations (bottom-left) there is a distinct difference in the response of different chromsomal aberration types among a given radiation type e.g. for alpha-particles PCC rings (solid stars) can be 10-100 times less abundant than dicentric chromsomal types (solid circles).
While these differences and variations are embraced by the standard AOP construction, it should be questioned if the quantitative form of these variations is of use for constructing predictive models, and whether such an application is limited only to those of direct response-response relationships where the level of variation may be reduced. Even then, such response-response relationships would need to account for radiation type effects between each KE e.g. differing cell survival rates and the fraction of total DNA damage attributable to single strand breaks (SSBs), DSBs and complex/clustered damage. These are both very different between photon and alpha-particle sources (Franken et al., 2012; Nikjoo et al., 2001). This ultimately constrains any quantitative formalism of an AOP to be radiation type specific.
Figure 2: Quantified dose-response of the four KERs in graphical form. Data is focussed on the comparison between photon and alpha-particle radiation types, in addition to the response variants for each type of response. Data is evaluated for the low-dose range of 0-2 Gy for time periods following exposure < 60 minutes for Ad-KER1 (top-left), NAd-KER1 (top-right), and NAd-KER2 (bottom-left). No restriction on the time value for data points plotted for NAd-KER7 (bottom-right) has been made.
Stainforth, R. et al., (2021), Challenges in the quantificaton approach to a radiation relevant adverse outcome patway for lung cancer. Int J Radiat Biol. 97(1):85-101.

Potential applications:
At present the AOP framework is not readily used to support regulatory decision-making in radiation protection practices. The goal of developing this AOP is to bring attention to the framework to the radiation community as an effective means to organize knowledge, identify gaps and co-ordinate research. We have used lung cancer as the case example due to its relevance to radon risk assessment and broadly because it can be represented as a simplified targeted path with a molecular initiating event that is specific to a radiation insult. From this AOP, more complex networks can form which are relevant to both radiation and chemical exposure scenarios. Furthermore, as mechanistic knowledge surrounding low dose radiation exposures becomes clear, this information can be incorporated into the AOP. By developing this AOP, we have supported the necessary efforts highlighted by the international and national radiation protection agencies such as, the United Nations Scientific Committee on the Effects of Atomic Radiation, International Commission of Radiological Protection, International Dose Effect Alliance and the Electric Power Research Institute Radiation Program to consolidate and enhance the knowledge in understanding of low dose radiation exposures from the cellular to organelle levels within the biological system.

References:
Abe, Y. et al. (2018), Dose–response curves for analyzing of dicentric chromosomes and chromosome translocations following doses of 1000 mGy or less, based on irradiated peripheral blood samples from fi ve healthy individuals., J. Radiat. Res., 59(1):35–42. doi:10.1093/jrr/rrx052.
Adewoye, A.B. et al. (2015), Mutation induction in the mammalian germline., Nature Comm. 6:(6684), doi:10.1038/ncomms7684.
Al-Zoughool, M. & D. Krewski (2009), Health effects of radon: A review of the literature., Int. J. Radiat. Biol., 85(1):57–69. doi:10.1080/09553000802635054.
Albertini, R.J. et al. (1997), Radiation Quality Affects the Efficiency of Induction and the Molecular Spectrum of HPRT Mutations in Human T Cells, Radiat Res. 148(5 Suppl):S76-86
Albertson, D.G. et al. (2003), Chromosome aberrations in solid tumors., Nature Genetics. 34(4):369-76. doi:10.1038/ng1215.
Alexandrov, L.B. et al. (2013), Signatures of mutational processes in human cancer., Nature 500:415-421, doi:10.1038/nature12477.
Ali, A.H.E., R.C. Barber & Y.E. Dubrova (2012), The effects of maternal irradiation during adulthood on mutation induction and transgenerational instability in mice., Mutat Res. 732:21–25. doi:10.1016/j.mrfmmm.2012.01.003.
Amundson, S.A. & D.J. Chen (1996), Ionizing radiation-induced mutation of human cells with different DNA repair capacities., Advances in Space Research, 18(1-2):119-126, doi: doi:10.1016/0273-1177(95)00798-J.
Antonelli, A.F. et al. (2015), Induction and Repair of DNA DSB as Revealed by H2AX Phosphorylation Foci in Human Fibroblasts Exposed to Low- and High-LET Radiation: Relationship with Early and Delayed Reproductive Cell Death, Radiat. Res. 183(4):417-31, doi:10.1667/RR13855.1.
Arlt, M.F. et al. (2014), Copy number variants are produced in response to low-dose ionizing radiation in cultured cells, Envrion. and Mol. Mutagen, 55(2):103–113. doi:10.1002/em.21840.
Asaithamby, A. & D.J. Chen (2009), Cellular responses to DNA double-strand breaks after low-dose c-irradiation., Nucleic Acids Res. 37(12):3912–3923. doi:10.1093/nar/gkp237.
Aßenmacher, M. et al., (2019), Exposure-lag-response associations between lung cancer mortality and radon exposure in German uranium miners. Radiat Environ Biophys., Aug;58(3):321-336. doi: 10.1007/s00411-019-00800-6. Epub 2019 Jun 19. PMID: 31218403.
Axelson, O. (1995), Cancer risks from exposure to radon in homes., Environ Health Perspect. 103(Suppl 2):37-43, doi: 10.1289/ehp.95103s237
Balajee, A.S. et al. (2014), Multicolour FISH analysis of ionising radiation induced micronucleus formation in human lymphocytes., Mutagenesis, 29(6):447–455. doi:10.1093/mutage/geu041.
Barber, R.C. et al. (2009), The effects of in utero irradiation on mutation induction and transgenerational instability in mice., Mutat Res. 664:6–12. doi:10.1016/j.mrfmmm.2009.01.011.
Barcellos-Hoff, M.H. and D.H. Nguyen, Radiation carcinogenesis in context: how do irradiated tissues become tumors?, Health Phys. 2009 Nov;97(5):446-57. doi: 10.1097/HP.0b013e3181b08a10. PMID: 19820454; PMCID: PMC2761885
BEIR V. (1999b),The Mechanistic Basis of Radon-Induced Lung Cancer., https://www.ncbi.nlm.nih.gov/books/NBK233261/.
Barnhart BJ and SH Cox. 1979. Mutagenicity and Cytotoxicity of 4.4-MeV alpha-particles Emitted by Plutonium-238. Radiat Res. 80:542-548.
Barquinero JF, Stephan G and Schmid E. 2004. Effect of americium-241 alpha-particles on the dose-response of chromosome aberations in human lymphocytes analysed by fluorescence in situ hybridization. Int J Radiat Biol. 80(2):155-164.
Barron, C.C. et al. (2014), Inhibition of human lung cancer cell proliferation and survival by wine., Cancer Cell Int. 14(1):1–13. doi:10.1186/1475-2867-14-6.
Bartova, E. et al. (2000), The influence of the cell cycle, differentiation and irradiation on the nuclear location of the abl, bcr and c-myc genes in human leukemic cells., Leukemia Research, 24(3):233-41, doi: 10.1016/S0145-2126(99)00174-5.
Basheerudeen, S.S. et al. (2017), Entrance surface dose and induced DNA damage in blood lymphocytes of patients exposed to low-dose and low-dose-rate X-irradiation during diagnostic and therapeutic interventional radiology procedures., Mutat. Res. Gen. Tox. En. 818(April):1–6. doi:10.1016/j.mrgentox.2017.04.001.
Bauchinger, M. and E. Schmid, (1998), LET dependence of yield ratios of radiation-induced intra- and interchromosomal aberrations in human lymphocytes., Int J Radiat Biol., Jul;74(1):17-25. doi: 10.1080/095530098141681
Bauchinger, M. et al., (1994), Chromosome aberrations in peripheral lymphocytes from occupants of houses with elevated indoor radon concentrations., Mutat Res., Oct 1;310(1):135-42
Beels, L. et al. (2009), g-H2AX Foci as a Biomarker for Patient X-Ray Exposure in Pediatric Cardiac Catheterization, Are We Underestimating Radiation Risks? Circulation 120:1903–1909. doi:10.1161/CIRCULATIONAHA.109.880385.
Belli M, Cherunbini R, Vecchia MD, Dini V, Moschini G, Signoretti C, Simon G, Tabocchini MA, Tiveron P. 2000. DNA DSB induction and rejoining in V79 cells irradiated with light ions: a constant field gel electrophoresis study. Int J Radiat Biol. 76(8):1095-1104.
Behjati, S. et al. (2016), Mutational signatures of ionzing radiation in second malignancies. Nature Comm. 7:12605, doi:10.1038/ncomms12605.
Bertram, J.S. (2001), The molecular biology of cancer., Mol. Aspects. Med. 21:166–223. doi:10.1016/S0098-2997(00)00007-8.
Bétermier, M., P. Bertrand & B.S. Lopez (2014), Is Non-Homologous End-Joining Really an Inherently Error-Prone Process?, PLoS Genet. 10(1). doi:10.1371/journal.pgen.1004086.
Bignold, L.P. (2009), Mechanisms of clastogen-induced chromosomal aberrations: A critical review and description of a model based on failures of tethering of DNA strand ends to strand-breaking enzymes., Mutat. Res., 681(2-3):271–298. doi:10.1016/j.mrrev.2008.11.004.
Boffetta, P. et al. (2007), Original Contribution Chromosomal Aberrations and Cancer Risk: Results of a Cohort Study from Central Europe., American Journal of Epidemiology, 165(1):36–43, doi:10.1093/aje/kwj367.
Bolsunovsky, A. et al. (2016), Low doses of gamma-radiation induce SOS response and increase mutation frequency in Escherichia coli and Salmonella typhimurium cells., Ecotoxicol Environ Saf. 134:233–238. doi:10.1016/j.ecoenv.2016.09.009.
Bonassi, S. et al. (2000), Chromosomal Aberrations in Lymphocytes Predict Human Cancer Independently of Exposure to Carcinogens. European study group on Cytogenetic Biomarkers and Health, Cancer Research, 60(6):1619–1625.
Bonassi, S. et al. (2008), Chromosomal aberration frequency in lymphocytes predicts the risk of cancer: results from a pooled cohort study of 22,358 subjects in 11 countries., Carcinogenesis, 29(6):1178–1183. doi:10.1093/carcin/bgn075.
Bracalente, C. et al. (2013), Induction and Persistence of Large g H2AX Foci by High Linear Energy Transfer Radiation in DNA-Dependent protein kinase e Deficient Cells., Int. J. Radiat. Oncol. Biol. Phys. 87(4). doi:10.1016/j.ijrobp.2013.07.014.
Brooks, A.L. et al. (1995), The Role of Dose Rate in the Induction of Micronuclei in Deep-Lung Fibroblasts In Vivo after Exposure to Cobalt-60 Gamma Rays The Role of Dose Rate in the Induction of Micronuclei in Deep-L Fibroblasts In Vivo after Exposure to Cobalt-60 Gamma Ray., Radiat. Res, 144(1):114-8, doi:10.2307/3579244.
Bucher, M. et al., (2021), Analysis of chromosomal aberrations and γH2A.X foci to identify radiation-sensitive ataxia-telangiectasia patients., Mutat Res., Jan-Feb;861-862
Burr, K.L. et al. (2007), The effects of MSH2 deficiency on spontaneous and radiation-induced mutation rates in the mouse germline., Mutat Res Fund Mol Mech Mutagen., 617(1-2):147–151. doi:10.1016/j.mrfmmm.2007.01.010.
Cahoon, E.K. et al., (2017), Lung, Laryngeal and Other Respiratory Cancer Incidence among Japanese Atomic Bomb Survivors: An Updated Analysis from 1958 through 2009., Radiat Res., May;187(5):538-548. doi: 10.1667/RR14583.1. Epub
Campbell, J.D., et al. (2016), Distinct patterns of somatic genome alterations in lung adenocarcinomas and squamous cell carcinomas., Nat Genet., Jun;48(6):607-16. doi: 10.1038/ng.3564. Epub 2016 May 9. PMID: 27158780; PMCID: PMC4884143.
Canova, S. et al. (2002), Minisatellite and HPRT Mutations in V79 And Human Cells Irradiated with Gamma Rays., Radiat Prot. Dosimetry, 99:207–209. doi: 10.1093/oxfordjournals.rpd.a006763
Castelletti, N. et al., Risk of lung adenocarcinoma from smoking and radiation arises in distinct molecular pathways., Carcinogenesis. Oct 16;40(10):1240-1250. doi: 10.1093/carcin/bgz036. PMID: 30915466.
Chadwick, K.H., (2017), Towards a new dose and dose-rate effectiveness factor (DDREF)? Some comments., J Radiol Prot., 37:422-433. doi: 10.1088/1361-6498/aa6722.